SIRT7: innate immunity interactions
Curated in InnateDB. Organism: Homo sapiens.

APP physically associates with SIRT7 (physical association). protein array, PMID 21832049